NHP2: pathway-derived functional interactions
Reactome functional interaction network. Organism: Homo sapiens.

- NHP2 is acted on by [activation] ANKRD28, PPP6C, PPP6R3, RUVBL1, RUVBL2.
- NHP2 is acted on by [catalysis] PIF1.
- NHP2 is functionally linked, without direction, to [same complex, shared input] ACD, DKC1, GAR1, NOP10, POT1, RTEL1, TERF1, TERF2, TERF2IP, TERT, TINF2, WRAP53.
- NHP2 is inhibited by (-) [inhibition] CDK2.